Reaction catalysed:
- (2S,3S)-2-methylcitrate = 2-methyl-trans-aconitate + H2O
Rhea reactions: (2S,3S)-2-methylcitrate = 2-methyl-trans-aconitate + H2O (RHEA:26522)
Cofactors recorded on its proteins: [4Fe-4S] cluster (1)
Pathways recorded on its proteins:
- Organic acid metabolism; propanoate degradation (1)

Swiss-Prot proteins (1 in 1 organisms):
- Shewanella oneidensis (strain ATCC 700550 / JCM 31522 / CIP 106686 / LMG 19005 / NCIMB 14063 / MR-1): acnD (Q8EJW3)

This is EC 4.2.1.117, 2-methylcitrate dehydratase (2-methyl-trans-aconitate forming).
Class: Lyases (EC 4.-.-.-) > Carbon-oxygen lyases (EC 4.2.-.-) > Hydro-lyases (EC 4.2.1.-)
Comments:
- Catalyzes the dehydration of (2S,3S)-2-methylcitrate, forming the trans isomer of 2-methyl-aconitate (unlike EC 4.2.1.79, which forms only the cis isomer).
- Part of a propanoate degradation pathway.
- The enzyme from Shewanella oneidensis can also accept citrate and cis-aconitate, but activity with (2S,3S)-2-methylcitrate was approximately 2.5-fold higher.
- 2-methylisocitrate and isocitrate were not substrates.
